Mefenamic Acid
Danio rerio, Comparative Toxicogenomics Database, MeSH D008528

Mefenamic Acid results in increased expression of mRNA:
- ncln, snrnp35, sp4 (PMID 22194820)
